RHEA:43640: mycobacterial beta-ketoacyl-[acyl carrier protein] synthase III

Enzyme classification: EC 2.3.1.301, mycobacterial beta-ketoacyl-[acyl carrier protein] synthase III
Equation: dodecanoyl-CoA + malonyl-[ACP] + H(+) = 3-oxotetradecanoyl-[ACP] + CO2 + CoA
Left side:
- dodecanoyl-CoA [lauroyl-CoA(4−)]: CHEBI:57375; formula C33H54N7O17P3S, charge -4; SMILES CCCCCCCCCCCC(=O)SCCNC(=O)CCNC(=O)[C@H](O)C(C)(C)COP(=O)([O-])OP(=O)([O-])OC[C@H]1O[C@@H](n2cnc3c(N)ncnc32)[C@H](O)[C@@H]1OP(=O)([O-])[O-]
- malonyl-[ACP]: GENERIC:9623; reactive part O-(S-malonylpantetheine-4'-phosphoryl)-L-serine residue (CHEBI:78449)
- H(+) [hydron]: CHEBI:15378; formula H, charge 1; SMILES [H+]
Right side:
- 3-oxotetradecanoyl-[ACP]: GENERIC:9645; reactive part O-(S-3-oxotetradecanoylpantetheine-4'-phosphoryl)-L-serine residue (CHEBI:78473)
- CO2 [carbon dioxide]: CHEBI:16526; formula CO2, charge 0; SMILES O=C=O
- CoA [coenzyme A(4−)]: CHEBI:57287; formula C21H32N7O16P3S, charge -4; SMILES CC(C)(COP(=O)([O-])OP(=O)([O-])OC[C@H]1O[C@@H](n2cnc3c(N)ncnc32)[C@H](O)[C@@H]1OP(=O)([O-])[O-])[C@@H](O)C(=O)NCCC(=O)NCCS
Reaction SMILES (left to right): *N[C@@H](COP(=O)([O-])OCC(C)(C)[C@@H](O)C(=O)NCCC(=O)NCCSC(=O)CC(=O)[O-])C(*)=O.CCCCCCCCCCCC(=O)SCCNC(=O)CCNC(=O)[C@H](O)C(C)(C)COP(=O)([O-])OP(=O)([O-])OC[C@H]1O[C@@H](N2C=NC3=C2N=CN=C3N)[C@H](O)[C@@H]1OP(=O)([O-])[O-].[H+]>>*N[C@@H](COP(=O)([O-])OCC(C)(C)[C@@H](O)C(=O)NCCC(=O)NCCSC(=O)CC(=O)CCCCCCCCCCC)C(*)=O.O=C=O.CC(C)(COP(=O)([O-])OP(=O)([O-])OC[C@H]1O[C@@H](N2C=NC3=C2N=CN=C3N)[C@H](O)[C@@H]1OP(=O)([O-])[O-])[C@@H](O)C(=O)NCCC(=O)NCCS
Status: approved, chemically balanced.
Cross-references: MetaCyc RXN1G-460

Enzymes curated in Swiss-Prot (10 proteins, 10 organisms):
- Mycobacterium tuberculosis (strain ATCC 25618 / H37Rv): fabH, Mycobacterial beta-ketoacyl-[acyl-carrier-protein] synthase III (P9WNG3; physiological direction left-to-right; experimental; PMID:10840036, PMID:11278743, PMID:16040614, PMID:18096200)
- Mycobacterium avium (strain 104): fabH, Mycobacterial beta-ketoacyl-[acyl-carrier-protein] synthase III (A0QLF3; physiological direction left-to-right; by sequence model)
- Mycobacterium bovis (strain ATCC BAA-935 / AF2122/97): fabH, Mycobacterial beta-ketoacyl-[acyl-carrier-protein] synthase III (P0A575; physiological direction left-to-right; by sequence model)
- Mycobacterium bovis (strain BCG / Pasteur 1173P2): fabH, Mycobacterial beta-ketoacyl-[acyl-carrier-protein] synthase III (A1KG10; physiological direction left-to-right; by sequence model)
- Mycobacterium bovis (strain BCG / Tokyo 172 / ATCC 35737 / TMC 1019): fabH, Mycobacterial beta-ketoacyl-[acyl-carrier-protein] synthase III (C1AKL3; physiological direction left-to-right; by sequence model)
- Mycobacterium marinum (strain ATCC BAA-535 / M): fabH, Mycobacterial beta-ketoacyl-[acyl-carrier-protein] synthase III (B2HRM4; physiological direction left-to-right; by sequence model)
- Mycobacterium tuberculosis (strain ATCC 25177 / H37Ra): fabH, Mycobacterial beta-ketoacyl-[acyl-carrier-protein] synthase III (A5TZR3; physiological direction left-to-right; by sequence model)
- Mycobacterium tuberculosis (strain CDC 1551 / Oshkosh): fabH, Mycobacterial beta-ketoacyl-[acyl-carrier-protein] synthase III (P9WNG2; physiological direction left-to-right; by sequence model)
- Mycobacterium ulcerans (strain Agy99): fabH, Mycobacterial beta-ketoacyl-[acyl-carrier-protein] synthase III (A0PLS8; physiological direction left-to-right; by sequence model)
- Mycolicibacterium paratuberculosis (strain ATCC BAA-968 / K-10) (Mycobacterium paratuberculosis): fabH, Mycobacterial beta-ketoacyl-[acyl-carrier-protein] synthase III (Q73SP5; physiological direction left-to-right; by sequence model)

Literature: PMID:10840036, PMID:11278743
